CRNKL1: pathway-derived functional interactions
Reactome functional interaction network. Organism: Homo sapiens.

CRNKL1 acts on [catalysis, same complex, shared input] C9ORF78, CACTIN, CASC3, CWC25, CWF19L2, DDX41, DHX35, DHX38, DHX8, FAM32A, FAM50A, GCFC2, GPATCH1, LENG1, MAGOH, MAGOHB, NKAP, NSRP1, PPIG, PPIL4, PPWD1, PRKRIP1, PRPF18, RBM8A, SDE2, SLU7, STEEP1, SYF2, TFIP11, UPF3B, WDR70, YJU2.
CRNKL1 acts on and is acted on by [catalysis, same complex, shared input] DHX15.
CRNKL1 is acted on by [catalysis, same complex, shared input] ACIN1, ALYREF, BUD13, CDC40, CHERP, DDX23, DDX39B, DDX42, DDX46, DDX5, DHX9, EFTUD2, FUS, GTF2F1, GTF2F2, HNRNPA1, HNRNPA2B1, HNRNPA3, HNRNPC, HNRNPD, HNRNPF, HNRNPH1, HNRNPH2, HNRNPK, HNRNPL, HNRNPM, HNRNPR, HNRNPU, MFAP1, MTREX, NCBP1, NCBP2, PCBP1, PCBP2, PHF5A, PNN, POLR2A, POLR2B, POLR2C, POLR2D, POLR2E, POLR2F, POLR2G, POLR2H, POLR2I, POLR2J, POLR2K, POLR2L, PQBP1, PRPF6, PRPF8, PTBP1, PUF60, RBM10, RBM17, RBMX, RBMX2, RNPS1, SAP18, SF3A1, SF3A2, SF3A3, SF3B1, SF3B2, SF3B3, SF3B4, SF3B5, SF3B6, SMNDC1, SNIP1, SNRNP200, SNRNP40, SNRPA1, SNRPB, SNRPB2, SNRPD1, SNRPD2, SNRPD3, SNRPE, SNRPF, SNRPG, SNRPN, SRRM1, SRRM2, SRRT, SRSF1, SRSF10, SRSF11, SRSF12, SRSF2, SRSF3, SRSF4, SRSF5, SRSF6, SRSF7, SRSF8, SRSF9, TRA2B, TXNL4A, U2AF1, U2AF1L4, U2AF2, U2SURP, WBP11, YBX1.
CRNKL1 is acted on by [catalysis, shared input] IK, PRPF38A, SMU1, TCERG1, UBL5, WBP4, ZMAT2.
CRNKL1 is functionally linked, without direction, to [same complex, shared input] BCAS2, CCDC12, CDC5L, CTNNBL1, CWC15, CWC22, CWC27, DHX16, EIF4A3, GPKOW, HSPA8, PLRG1, PPIL1, PPIL2, PPIL3, PRPF19, RNF113A.
CRNKL1 is functionally linked, without direction, to [same complex] AQR, BUD31, CCAR1, CD2BP2, CLP1, CPSF1, CPSF2, CPSF3, CPSF4, CPSF6, CPSF7, CSTF1, CSTF2, CSTF2T, CSTF3, DNAJC8, ELAVL1, ELAVL2, FIP1L1, HNRNPA0, HNRNPUL1, ISY1, NUDT21, PABPN1, PAPOLA, PCF11, PPIE, PRCC, RBM22, RBM5, SNW1, SUGP1, SYMPK, WDR33, XAB2, ZNF830.